Reaction: 2 (2S)-2-acetolactate + 2 H(+) + O2 = 2 CO2 + 2 diacetyl + 2 H2O
Mass and charge balanced.
Compounds:
- (2S)-2-acetolactate (MNXM1103847; chebi:58476), C5H7O4, charge -1, SMILES CC(=O)[C@](C)(O)C(=O)[O-]
- H(+) (MNXM1; mnx:PROTON), H, charge 1, SMILES [H+]
- O2 (MNXM735438; chebi:15379), O2, charge 0, SMILES O=O
- CO2 (MNXM13; chebi:16526), CO2, charge 0, SMILES O=C=O
- diacetyl (MNXM1467; chebi:16583), C4H6O2, charge 0, SMILES CC(=O)C(C)=O
- H2O (WATER; mnx:WATER), H2O, charge 0, SMILES [H]O[H]

The same reaction in each source database:
- BiGG: CO2 CO2 + H2O H2O + Diacetyl C4H6O2 = (S)-2-Acetolactate + H+ + 0.5 O2 O2

Names: Oxidative decarboxylation of acetolacate chemical

Source identifiers: BiGG ALOX
MetaNetX MNXR154592
